Berzins2022 - Crypthecodinium cohnii medium scale model (BioModels MODEL2112300001): Purine metabolism
Organism: Crypthecodinium cohnii
9 reactions.

reaction | equation | compartment | EC | gene rule | PMID
PYK: Pyruvate kinase | ATP + Pyruvate <=> ADP + Phosphoenolpyruvate | cytoplasm | 2.7.1.40 | - | -
ADK1m: Adenylate kinase  mitochondrial | AMP + ATP <=> 2 ADP | mitochondrion | 2.7.4.3 | - | -
AMPDA: Adenosine monophosphate deaminase | H2O + AMP <=> Ammonia + IMP | cytoplasm | 3.5.4.6, 3.5.4.17 | - | -
R01132: IMP:diphosphate phospho-D-ribosyltransferase | Diphosphate + IMP <=> 5-Phospho-alpha-D-ribose 1-diphosphate + Hypoxanthine | cytoplasm | 2.4.2.8 | - | -
R01769: Hypoxanthine:oxygen oxidoreductase | H2O + Oxygen + Hypoxanthine <=> Hydrogen peroxide + Xanthine | cytoplasm | 1.17.3.2 | - | -
R02142: XMP:pyrophosphate phosphoribosyltransferase | Diphosphate + Xanthosine 5'-phosphate <=> 5-Phospho-alpha-D-ribose 1-diphosphate + Xanthine | cytoplasm | 2.4.2.8, 2.4.2.22 | - | -
R00190: AMP:diphosphate phospho-D-ribosyltransferase | Diphosphate + AMP <=> 5-Phospho-alpha-D-ribose 1-diphosphate + Adenine | cytoplasm | 2.4.2.7, 2.4.2.8 | - | -
R01245: Adenosine ribohydrolase | H2O + Adenosine <=> D-Ribose + Adenine | cytoplasm | 3.2.2.1, 3.2.2.7, 3.2.2.8 | - | -
R01231: Xanthosine-5'-phosphate:L-glutamine amido-ligase (AMP-forming) | H2O + ATP + L-Glutamine + Xanthosine 5'-phosphate <=> Diphosphate + AMP + L-Glutamate + GMP | cytoplasm | 6.3.5.2 | - | -